Aldh3a2 (MGI:MGI:1353452)
Organism: Mus musculus
Type: Gene Ontology causal activity model

Annotated activities:
- Aldh3a2 has aldehyde dehydrogenase (NAD+) activity [PMID 25286108]
- Aldh3a2 acts causally upstream of or within aldehyde metabolic process [PMID 25286108]
Other statements:
- Aldh3a2 (located in membrane) [PMID 25286108]
- Aldh3a2 (located in mitochondrial inner membrane) [PMID 12865426]
- Aldh3a2 (located in mitochondrion) [PMID 18614015]